MNXR108578: anthranilyl-CoA,NADH:oxygen oxidoreductase (de-aromatizing)

Reaction: 2 NADH + anthraniloyl-CoA + 2 H(+) + O2 = 2-amino-5-oxocyclohex-1-enecarbonyl-CoA + 2 NAD(+) + H2O
Mass and charge balanced.
EC numbers: 1.14.13.40 (anthraniloyl-CoA monooxygenase)

The same reaction in each source database:
- KEGG R03998 (anthranilyl-CoA,NADH:oxygen oxidoreductase (de-aromatizing)): Anthraniloyl-CoA + Oxygen + 2 NADH + 2 H+ <=> 2-Amino-5-oxocyclohex-1-enecarbonyl-CoA + H2O + 2 NAD+
- Rhea 15997: anthraniloyl-CoA + 2 NADH + O2 + 2 H(+) = 2-amino-5-oxocyclohex-1-enecarbonyl-CoA + 2 NAD(+) + H2O
- ModelSEED rxn02808 (anthranilyl-CoA,NADH:oxygen oxidoreductase (de-aromatizing); 2-aminobenzoyl-CoA monooxygenase/reductase; 2-aminobenzoyl-CoA,NAD(P)H:oxygen oxidoreductase (de-aromatizing); R03998; anthraniloyl coenzyme A reductase; anthraniloyl-CoA monooxygenase): 2 NADH + O2 + 2 H+ + Anthranilyl-CoA = H2O + 2 NAD + 2-Amino-5-oxo-cyclohex-1-enecarboxy-CoA
